A lipid-related gene of Arabidopsis thaliana (LIPID MAPS Proteome Database).

GO function: carbohydrate binding (IEA); undecaprenyldiphospho-muramoylpentapeptide beta-N-acetylglucosaminyltransferase activity (IEA)
GO process: lipid glycosylation (IEA); UDP-N-acetylgalactosamine biosynthetic process (IEA)
Domains: GlcNAc_MurG; Glycosyl transferase, family 28, C-terminal; Glycosyltransferase family 28, N-terminal domain

Together, these records describe AT1G73740, UDP-Glycosyltransferase superfamily protein (Arabidopsis thaliana).